Compound: beta-D-Glc-(1->4)-alpha-L-Rha-(1->3)-D-Glc
KEGG compound C19966
Also called: beta-D-Glcp-(1->4)-alpha-L-Rhap-(1->3)-D-Glcp

[Properties]
- Formula: C18H32O15
- Exact mass: 488.1741
- Mol weight: 488.44

[Reactions]
- beta-D-4-Deoxy-Delta4-GlcA-(1->4)-beta-D-Glc-(1->4)-alpha-L-Rha-(1->3)-D-Glc + H2O <=> 5-Dehydro-4-deoxy-D-glucuronate + beta-D-Glc-(1->4)-alpha-L-Rha-(1->3)-D-Glc (R09831, EC 3.2.1.179)

[Cross-references]
- PubChem: 135626432
